BlaI regulon
Staphylococcus aureus subsp. aureus N315, RegPrecise 3

Biological process: Beta-lactam resistance
Effector: BlaR, sensor histidine kinase (beta-lactam antibiotics)
Regulator family: MarR
Regulator locus tag: SAP012
Regulog: BlaI - Staphylococcaceae
Regulator type: Transcription factor
Regulation mode: repressor
Size: 3 genes in 2 operons
Method: comparative genomics reconstruction; positions are relative to the first gene's start codon

Regulated operons:
- blaZ. Sites: ATATTACAATTGTAATAT at -62 (score 7); AAATTACAACTGTAATAT at -31 (score 6.7). Genes: blaZ (SAP010): beta-lactamase.
- blaR1-blaI. Sites: ATATTACAGTTGTAATTT at -93 (score 6.7); ATATTACAATTGTAATAT at -62 (score 7). Genes: blaR1 (SAP011): bla regulator protein blaR1; blaI (SAP012): beta-lactamase repressor.
